Reactions and enzymes of one metabolic pathway
- ricinine nitrilase (EC 3.5.5.2): ricinine + 2 H2O = 3-carboxy-4-methoxy-N-methyl-2-pyridone + NH3
   note: natural substrates
   ids: KEGG R03593; MetaCyc 3.5.5.2-RXN; BRENDA BR26120
Gene names in square brackets are Swiss-Prot proteins with that EC number.

Pathway: ricinine degradation (MetaCyc pathway; reactions matched in BKMS-react)